MNXR173315: R02818

Reaction: D-cysteine (MNXM2112) = D-serine (MNXM694)
Not balanced or not checked.
Compounds:
- D-cysteine (MNXM2112; chebi:35236), C3H7NO2S, charge 0, SMILES [NH3+][C@H](CS)C(=O)[O-]
- D-serine (MNXM694; chebi:35247), C3H7NO3, charge 0, SMILES [NH3+][C@H](CO)C(=O)[O-]

The same reaction in each source database:
- ModelSEED rxn15367 (R02818): D-Serine = D-Cysteine
